Organism: Homo sapiens

Complexes listed under this subunit:
[this subunit] x3 [PDB; PDB:5vxs, PDB:5vxo]

Subunit: CLYBL